Noscapine (JP19/USP/INN)
KEGG drug D01036

## Properties
  Formula: C22H23NO7
  Exact mass: 413.1475
  Mol weight: 413.42
  Source: Papaver somniferum

## Efficacy
  Antitussive

## Classification
  Anatomical Therapeutic Chemical (ATC) classification > R RESPIRATORY SYSTEM > R05 COUGH AND COLD PREPARATIONS > R05D COUGH SUPPRESSANTS, EXCL. COMBINATIONS WITH EXPECTORANTS > R05DA Opium alkaloids and derivatives > R05DA07 Noscapine
  Classification of Japanese OTC drugs > Agents for respiratory organs > 26 Antitussives and expectorants
  Risk category of Japanese OTC drugs > Third-class OTC drugs > Inorganic and organic chemicals > Noscapine
  Drugs listed in the Japanese Pharmacopoeia > Chemicals

## Comment
  Isoquinoline Alkaloids: Phthalideisoquinoline
  Opium alkaloid derivative, non-narcotic
  Same as: C09592
  ATC code: R05DA07
  Chemical structure group: DG01077

## Cross-references
  CAS: 128-62-1
  PubChem: 7848099
  ChEBI: 73237
  PDB-CCD: 08N[PDBj]
  LigandBox: D01036
  J-GLOBAL: J9.283E
